MNXR108035: S-adenosyl-L-methionine:11-O-demethyl-17-O-deacetylvindoline 11-O-methyltransferase

Reaction: S-adenosyl-L-homocysteine + H(+) + 4-O-deacetylvindoline = S-adenosyl-L-methionine + 4-O-deacetyl-16-O-demethylvindoline
Mass and charge balanced.
Compounds:
- S-adenosyl-L-homocysteine (MNXM1102167; chebi:57856), C14H20N6O5S, charge 0, SMILES NC1=NC=NC2=C1N=CN2[C@@H]1O[C@H](CSCC[C@H]([NH3+])C(=O)[O-])[C@@H](O)[C@H]1O
- H(+) (MNXM1; mnx:PROTON), H, charge 1, SMILES [H+]
- 4-O-deacetylvindoline (MNXM729452; chebi:58461), C23H31N2O5, charge 1, SMILES CC[C@]12C=CC[NH+]3CC[C@@]4(C5=C(C=C(OC)C=C5)N(C)[C@H]4[C@@](O)(C(=O)OC)[C@@H]1O)[C@@H]32
- S-adenosyl-L-methionine (MNXM1363767; chebi:59789), C15H23N6O5S, charge 1, SMILES C[S+](CC[C@H]([NH3+])C(=O)[O-])C[C@H]1O[C@@H](N2C=NC3=C2N=CN=C3N)[C@H](O)[C@@H]1O
- 4-O-deacetyl-16-O-demethylvindoline (MNXM4248; chebi:57657), C22H29N2O5, charge 1, SMILES CC[C@]12C=CC[NH+]3CC[C@@]4(C5=C(C=C(O)C=C5)N(C)[C@H]4[C@@](O)(C(=O)OC)[C@@H]1O)[C@@H]32
EC numbers: 2.1.1.94 (tabersonine 16-O-methyltransferase)

The same reaction in each source database:
- KEGG R03229 (S-adenosyl-L-methionine:11-O-demethyl-17-O-deacetylvindoline 11-O-methyltransferase): S-Adenosyl-L-methionine + 11-O-Demethyl-17-O-deacetylvindoline <=> S-Adenosyl-L-homocysteine + Deacetylvindoline
- MetaCyc RXN-7848: S-adenosyl-L-methionine + 11-O-demethyl-17-O-deacetylvindoline => H+ + S-adenosyl-L-homocysteine + 17-O-deacetylvindoline
- ModelSEED rxn02310 (S-Adenosyl-L-methionine:11-O-demethyl-17-O-deacetylvindoline 11-O-methyltransferase; 11-O-demethyl-17-O-deacetylvindoline O-methyltransferase; 11-O-methyltransferase; R03229; S-Adenosyl-L-methionine:11-O-demethyl-17-O-deacetylvindoline): S-Adenosyl-L-methionine + 11-O-Demethyl-17-O-deacetylvindoline = S-Adenosyl-homocysteine + H+ + Deacetylvindoline
